MNXR166833: reaction in the MetaNetX namespace

Reaction: L-alanine (MNXM1105732) [side 1] + L-aspartate (MNXM1364497) [side 2] = L-alanine (MNXM1105732) [side 2] + L-aspartate (MNXM1364497) [side 1]
Mass and charge balanced. Transport between compartments.

The same reaction in each source database:
- Rhea 33139: L-aspartate(in) + L-alanine(out) = L-aspartate(out) + L-alanine(in)
